MNXR170615: mannosyl-oligosaccharide glucosidase

Reaction: N(4)-(alpha-D-Glc-(1->2)-alpha-D-Glc-(1->3)-alpha-D-Glc-(1->3)-alpha-D-Man-(1->2)-alpha-D-Man-(1->2)-alpha-D-Man-(1->3)-[alpha-D-Man-(1->2)-alpha-D-Man-(1->3)-[alpha-D-Man-(1->2)-alpha-D-Man-(1->6)]-alpha-D-Man-(1->6)]-beta-D-Man-(1->4)-beta-D-GlcNAc-(1->4)-beta-D-GlcNAc)-L-asparaginyl-[protein] (MNXM1090567) + H2O (WATER) = N(4)-(alpha-D-Glc-(1->3)-alpha-D-Glc-(1->3)-alpha-D-Man-(1->2)-alpha-D-Man-(1->2)-alpha-D-Man-(1->3)-[alpha-D-Man-(1->2)-alpha-D-Man-(1->3)-[alpha-D-Man-(1->2)-alpha-D-Man-(1->6)]-alpha-D-Man-(1->6)]-beta-D-Man-(1->4)-beta-D-GlcNAc-(1->4)-beta-D-GlcNAc)-L-asparaginyl-[protein] (MNXM1090858) + beta-D-glucose (MNXM1364060)
Not balanced or not checked.
EC numbers: 3.2.1.106 (mannosyl-oligosaccharide glucosidase)

The same reaction in each source database:
- Rhea 55988: N(4)-(alpha-D-Glc-(1->2)-alpha-D-Glc-(1->3)-alpha-D-Glc-(1->3)-alpha-D-Man-(1->2)-alpha-D-Man-(1->2)-alpha-D-Man-(1->3)-[alpha-D-Man-(1->2)-alpha-D-Man-(1->3)-[alpha-D-Man-(1->2)-alpha-D-Man-(1->6)]-alpha-D-Man-(1->6)]-beta-D-Man-(1->4)-beta-D-GlcNAc-(1->4)-beta-D-GlcNAc)-L-asparaginyl-[protein] + H2O = N(4)-(alpha-D-Glc-(1->3)-alpha-D-Glc-(1->3)-alpha-D-Man-(1->2)-alpha-D-Man-(1->2)-alpha-D-Man-(1->3)-[alpha-D-Man-(1->2)-alpha-D-Man-(1->3)-[alpha-D-Man-(1->2)-alpha-D-Man-(1->6)]-alpha-D-Man-(1->6)]-beta-D-Man-(1->4)-beta-D-GlcNAc-(1->4)-beta-D-GlcNAc)-L-asparaginyl-[protein] + beta-D-glucose
